A biosynthetic gene cluster
Organism: Myxococcus sp. (NCBI taxon 1929279)
Biosynthetic class: NRPS, Type I
Locus: MH168382.1
Annotation: completeness unknown, quality questionable.

Genes, in cluster order
- orf1 (AXM43045.1; 478 aa, + strand): hypothetical protein
- orf2 (AXM43046.1; 204 aa, + strand): hypothetical protein
- orf3 (AXM43047.1; 1127 aa, + strand): hypothetical protein
- orf4 (AXM43048.1; 395 aa, + strand): putative cytosolic protein
- orf5 (AXM43049.1; 427 aa, + strand): enolase
- orf6 (AXM43050.1; 343 aa, - strand): hypothetical protein
- cmxA (AXM43051.1; 366 aa, + strand): lysine cyclodeaminase. predicted role: biosynthetic, additional
- cmxB (AXM43052.1; 3448 aa, + strand): non-ribosomal peptide synthetase. predicted role: biosynthetic; domain order Condensation_LCL - AMP-binding - PCP - Condensation_LCL - AMP-binding - PCP - Condensation_LCL - AMP-binding - PCP - Thioesterase
- cmxC (AXM43053.1; 418 aa, - strand): major facilitator family transporter. predicted role: transport
- cmxD (AXM43054.1; 65 aa, + strand): hypothetical protein
- cmxE (AXM43055.1; 287 aa, + strand): hypothetical protein
- cmxG (AXM43056.1; 322 aa, - strand): methyltransferase type 11. predicted role: biosynthetic, additional; domain order oMT
- cmxF (AXM43057.1; 374 aa, - strand): hypothetical protein
- cmxH (AXM43058.1; 673 aa, + strand): putative chloroperoxidase
- cmxR (AXM43059.1; 468 aa, - strand): aldehyde dehydrogenase. predicted role: biosynthetic, additional; domains Aldedh
- cmxQ (AXM43060.1; 725 aa, - strand): 3-hydroxyacyl-CoA dehydrogenase. predicted role: biosynthetic, additional; domain order ECH
- cmxP (AXM43061.1; 403 aa, - strand): acetyl-CoA acetyltransferase. predicted role: biosynthetic, additional; domains ketoacyl-synt
- cmxO (AXM43062.1; 382 aa, - strand): acyl-CoA dehydrogenase. predicted role: biosynthetic, additional; domains Acyl-CoA_dh_N, Acyl-CoA_dh_M, Acyl-CoA_dh_1
- cmxN (AXM43063.1; 379 aa, - strand): acyl-CoA dehydrogenase. predicted role: biosynthetic, additional; domains Acyl-CoA_dh_N, Acyl-CoA_dh_M, Acyl-CoA_dh_1
- cmxM (AXM43064.1; 612 aa, - strand): AMP-dependent synthetase and ligase. predicted role: biosynthetic, additional; domain order AMP-binding
- cmxL (AXM43065.1; 275 aa, - strand): short chain dehydrogenase. predicted role: biosynthetic, additional; domain order PKS_KR
- cmxK (AXM43066.1; 228 aa, - strand): TetR family transcriptional regulator. predicted role: regulatory
- cmxJ (AXM43067.1; 280 aa, - strand): enoyl-CoA hydratase. predicted role: biosynthetic, additional; domain order ECH
- cmxI (AXM43068.1; 138 aa, - strand): hypothetical protein
- cmxS (AXM43069.1; 335 aa, + strand): Zinc dependent alcohol dehydrogenasez. predicted role: biosynthetic, additional; domain order PKS_ER
- orf7 (AXM43070.1; 514 aa, - strand): hypothetical protein
- orf8 (AXM43071.1; 171 aa, - strand): hypothetical protein
- orf9 (AXM43072.1; 300 aa, - strand): bifunctional protein FolD 1
- orf10 (AXM43073.1; 572 aa, - strand): B12 binding domain protein

Assembly line
Modules named Unk have no recorded position, so they may be out of order or listed twice.
Module Unk01 on cmxB (NRPS type1): adenylation selecting valine [Structure-based inference; Feeding study; Sequence-based prediction]. inactive
Module Unk02 on cmxB (NRPS type1): adenylation selecting pipecolic acid, proline [Structure-based inference; Feeding study; Sequence-based prediction]. inactive
Module Unk03 on cmxB (NRPS type1): adenylation selecting hydroxyproline, proline [Structure-based inference; Feeding study; Sequence-based prediction]. inactive
Module Unk04 on cmxM (NRPS type1): adenylation selecting glutamic acid [Structure-based inference; Feeding study; Sequence-based prediction]. inactive

References: PMID 30088846, doi:10.1002/anie.201808028

This cluster makes chloromyxamide A, chloromyxamide B (MIBiG BGC0001945).

Compounds
- chloromyxamide A: C24H39ClN4O6, 514.2558 Da; SMILES CO[C@H]1CC[C@@H](C(=O)N[C@H](C(=O)N2CCCC[C@H]2C(=O)N2CCC[C@H]2C(=O)O)C(C)C)N[C@@H]1CCl; structure evidence: MS/MS [doi:10.1002/anie.201808028]; Other (organic total synthesis) [doi:10.1002/anie.201808028]; database ids npatlas:NPA028500
- chloromyxamide B: C25H41Cl1N4O6, 528.2715 Da; SMILES CC1CC(C(=O)O)N(C1)C(=O)C1CCCCN1C(=O)C(NC(=O)C1CCC(OC)C(CCl)N1)C(C)C; structure evidence: MS/MS [doi:10.1002/anie.201808028]; Other ( Chemical derivatisation, Total synthesis) [doi:10.1002/anie.201808028]; database ids npatlas:NPA028501